Pathway: L-valine biosynthesis
Organism: Glaesserella parasuis serovar 5 (strain SH0165) (Haemophilus parasuis)

Class: Amino-acid biosynthesis

Sub-pathway: L-valine from pyruvate
Step 2 of 4: Ketol-acid reductoisomerase (NADP(+)), gene ilvC (HAPS_1327), UniProt B8F6G2, EC 1.1.1.86
  (2R)-2,3-dihydroxy-3-methylbutanoate + NADP(+) = (2S)-2-acetolactate + NADPH + H(+) [RHEA:22068]
  (2R,3R)-2,3-dihydroxy-3-methylpentanoate + NADP(+) = (S)-2-ethyl-2-hydroxy-3-oxobutanoate + NADPH + H(+) [RHEA:13493]
  Cofactors: Mg(2+)
  Evidence for the pathway: by sequence model
Step 3 of 4: Dihydroxy-acid dehydratase, gene ilvD (HAPS_0768), UniProt B8F506, EC 4.2.1.9
  (2R)-2,3-dihydroxy-3-methylbutanoate => 3-methyl-2-oxobutanoate + H2O [RHEA:24809]
  (2R,3R)-2,3-dihydroxy-3-methylpentanoate => (S)-3-methyl-2-oxopentanoate + H2O [RHEA:27694]
  Cofactors: [2Fe-2S] cluster, Mg(2+)
  Function: Functions in the biosynthesis of branched-chain amino acids. Catalyzes the dehydration of (2R,3R)-2,3-dihydroxy-3-methylpentanoate (2,3-dihydroxy-3-methylvalerate) into 2-oxo-3-methylpentanoate (2-oxo-3-methylvalerate) and of (2R)-2,3-dihydroxy-3-methylbutanoate (2,3-dihydroxyisovalerate) into 2-oxo-3-methylbutanoate (2-oxoisovalerate), the penultimate precursor to L-isoleucine and L-valine, respectively.
  Evidence for the pathway: by sequence model
